MNXR154498: 1-Hexadecanoyl-sn-glycerol-3-phosphate O-acyltransferase (C18:0) (CoA Substrate)

Reaction: 1-hexadecanoyl-2-octadecanoyl-sn-glycerol-3-phosphate (MNXM1093526) + CoA (MNXM727276) = octadecanoyl-CoA (MNXM1104352) + 1-hexadecanoyl-sn-glycero-3-phosphate (MNXM732965)
Not balanced or not checked.
Compounds:
- 1-hexadecanoyl-2-octadecanoyl-sn-glycerol-3-phosphate (MNXM1093526; biggM:pa160180)
- CoA (MNXM727276; chebi:57287), C21H32N7O16P3S, charge -4, SMILES CC(C)(COP(=O)([O-])OP(=O)([O-])OC[C@H]1O[C@@H](N2C=NC3=C2N=CN=C3N)[C@H](O)[C@@H]1OP(=O)([O-])[O-])[C@@H](O)C(=O)NCCC(=O)NCCS
- octadecanoyl-CoA (MNXM1104352; chebi:57394), C39H66N7O17P3S, charge -4, SMILES CCCCCCCCCCCCCCCCCC(=O)SCCNC(=O)CCNC(=O)[C@H](O)C(C)(C)COP(=O)([O-])OP(=O)([O-])OC[C@H]1O[C@@H](N2C=NC3=C2N=CN=C3N)[C@H](O)[C@@H]1OP(=O)([O-])[O-]
- 1-hexadecanoyl-sn-glycero-3-phosphate (MNXM732965; chebi:57518), C19H37O7P, charge -2, SMILES CCCCCCCCCCCCCCCC(=O)OC[C@@H](O)COP(=O)([O-])[O-]

The same reaction in each source database:
- BiGG AGPATCOA_PALM_STC_c (1-Hexadecanoyl-sn-glycerol-3-phosphate O-acyltransferase (C18:0) (CoA Substrate)): Coenzyme A + 1-hexadecanoyl-2-octadecanoyl-sn-glycerol-3-phosphate = 1-hexadecanoyl-sn-glycerol 3-phosphate + Octadecanoyl-coa
